Curated chemical-gene interactions, Comparative Toxicogenomics Database (part 2 of 2)
Organism: Mus musculus

- the compound inhibits the reaction [[caffeic acid phenethyl ester co-treated with Dietary Fats] results in decreased expression of NR0B2 mRNA] (PMID 28223344)
- the compound inhibits the reaction [Oleanolic Acid results in decreased expression of NR0B2 mRNA] (PMID 37028458)
- the compound inhibits the reaction [[triptolide co-treated with TNF protein] results in decreased expression of NR0B2 protein] (PMID 36328986)
- the compound promotes the reaction [NR1H4 protein binds to NR0B2 gene] (PMID 20091679)
- NR0B2 protein promotes the reaction [the compound results in decreased expression of PEMT mRNA] (PMID 29416063)
- NR1H4 gene mutant form inhibits the reaction [the compound results in increased expression of NR0B2 mRNA] (PMID 22918042)
- NR1H4 mutant form inhibits the reaction [the compound results in increased expression of NR0B2 mRNA] (PMID 19072826)
- Stigmasterol promotes the reaction [the compound results in increased expression of NR0B2 mRNA] (PMID 30245210)
- the compound binds to and results in increased activity of NR1H4 protein (PMID 21480330, 22918042)
- [the compound binds to and results in increased activity of NR1H4 protein] which results in decreased expression of SLC10A1 mRNA (PMID 22540009)
- [the compound binds to and results in increased activity of NR1H4 protein] which results in increased expression of SCARB1 mRNA (PMID 22540009)
- [the compound binds to and results in increased activity of NR1H4 protein] which results in increased expression of SLC51B mRNA (PMID 22540009)
- the compound inhibits the reaction [Oleanolic Acid results in decreased expression of NR1H4 mRNA] (PMID 37028458)
- the compound inhibits the reaction [Oleanolic Acid results in decreased expression of NR1H4 protein] (PMID 37028458)
- the compound promotes the reaction [NR1H4 protein binds to PCX gene] (PMID 20091679)
- the compound promotes the reaction [NR1H4 protein binds to PDGFRB gene] (PMID 20091679)
- the compound promotes the reaction [NR1H4 protein binds to PLAT gene] (PMID 20091679)
- the compound promotes the reaction [NR1H4 protein binds to RARRES2 gene] (PMID 20091679)
- the compound promotes the reaction [NR1H4 protein binds to SCARB1 intron] (PMID 22540009)
- the compound promotes the reaction [NR1H4 protein binds to SLC10A1 gene] (PMID 20091679)
- the compound promotes the reaction [NR1H4 protein binds to SLC22A21 gene] (PMID 20091679)
- the compound promotes the reaction [NR1H4 protein binds to SLC25A3 gene] (PMID 20091679)
- the compound promotes the reaction [NR1H4 protein binds to SLC51A gene] (PMID 20091679)
- the compound promotes the reaction [NR1H4 protein binds to SLC51B gene] (PMID 20091679)
- the compound promotes the reaction [NR1H4 protein binds to SLC9A8 gene] (PMID 20091679)
- the compound promotes the reaction [NR1H4 protein binds to STAT2 gene] (PMID 20091679)
- the compound promotes the reaction [NR1H4 protein binds to SUMO3 gene] (PMID 20091679)
- the compound promotes the reaction [NR1H4 protein binds to TFAP2E gene] (PMID 20091679)
- the compound promotes the reaction [NR1H4 protein binds to TLR3 gene] (PMID 20091679)
- the compound promotes the reaction [NR1H4 protein binds to TRPM7 gene] (PMID 20091679)
- the compound promotes the reaction [NR1H4 protein binds to VKORC1 gene] (PMID 20091679)
- NR1H4 gene mutant form inhibits the reaction [the compound results in decreased expression of PDK4 mRNA] (PMID 25689681)
- NR1H4 gene mutant form inhibits the reaction [the compound results in decreased expression of STRA8 mRNA] (PMID 30245210)
- NR1H4 gene mutant form inhibits the reaction [the compound results in decreased expression of ZBTB16 mRNA] (PMID 30245210)
- NR1H4 gene mutant form inhibits the reaction [the compound results in increased expression of SOD3 mRNA] (PMID 25496033)
- NR1H4 gene mutant form results in decreased susceptibility to the compound (PMID 30245210)
- systhane inhibits the reaction [the compound results in increased activity of NR1H4 protein] (PMID 36511616)
- [systhane co-treated with the compound] results in decreased expression of OBP2A mRNA (PMID 36511616)
- the compound inhibits the reaction [[caffeic acid phenethyl ester co-treated with Dietary Fats] results in decreased expression of PACS2 mRNA] (PMID 28223344)
- the compound inhibits the reaction [[caffeic acid phenethyl ester co-treated with Dietary Fats] results in decreased activity of PC protein] (PMID 28223344)
- the compound inhibits the reaction [Arsenic results in decreased expression of PCK1 protein] (PMID 37888683)
- the compound affects the reaction [Arsenic results in decreased expression of SERPINA1E protein] (PMID 37888683)
- the compound inhibits the reaction [Oleanolic Acid results in decreased expression of SIRT1 protein] (PMID 37028458)
- the compound inhibits the reaction [Arsenic results in decreased expression of SLC38A3 protein] (PMID 37888683)
- [the compound co-treated with Dietary Fats] results in decreased expression of SLC51A mRNA (PMID 28223344)
- the compound inhibits the reaction [[caffeic acid phenethyl ester co-treated with Dietary Fats] results in decreased expression of SLC51A mRNA] (PMID 28223344)
- [the compound co-treated with Dietary Fats] results in decreased expression of SLC51B mRNA (PMID 28223344)
- the compound inhibits the reaction [[caffeic acid phenethyl ester co-treated with Dietary Fats] results in decreased expression of SLC51B mRNA] (PMID 28223344)
- the compound inhibits the reaction [[caffeic acid phenethyl ester co-treated with Dietary Fats] results in decreased expression of SMPD3 mRNA] (PMID 28223344)
- the compound inhibits the reaction [[caffeic acid phenethyl ester co-treated with Dietary Fats] results in decreased expression of SMPD4 mRNA] (PMID 28223344)
- the compound affects the reaction [Arsenic results in decreased expression of SNRPD1 protein] (PMID 37888683)
- the compound inhibits the reaction [[caffeic acid phenethyl ester co-treated with Dietary Fats] results in decreased expression of SPTLC2 mRNA] (PMID 28223344)
- bisphenol A inhibits the reaction [the compound results in decreased expression of STRA8 mRNA] (PMID 30245210)
- the compound inhibits the reaction [bisphenol A results in decreased expression of STRA8 mRNA] (PMID 30245210)
- the compound inhibits the reaction [Stigmasterol results in decreased expression of STRA8 mRNA] (PMID 30245210)
- Stigmasterol inhibits the reaction [the compound results in decreased expression of STRA8 mRNA] (PMID 30245210)
- the compound inhibits the reaction [[caffeic acid phenethyl ester co-treated with Dietary Fats] results in decreased expression of VDAC1 mRNA] (PMID 28223344)
- bisphenol A inhibits the reaction [the compound results in decreased expression of ZBTB16 mRNA] (PMID 30245210)
- Stigmasterol inhibits the reaction [the compound results in decreased expression of ZBTB16 mRNA] (PMID 30245210)

Effects on cell and tissue processes:
- the compound inhibits the reaction [[Arsenic affects adenosine metabolic process] which results in decreased abundance of Adenosine], in Serum (PMID 37888683)
- the compound inhibits the reaction [Oleanolic Acid results in increased alkaline phosphatase activity], in Serum (PMID 37028458)
- the compound inhibits the reaction [[Arsenic affects amine metabolic process] which results in increased abundance of 3-methylbutyrylcarnitine], in Serum (PMID 37888683)
- the compound affects the reaction [[Arsenic affects amino acid metabolic process] which results in increased abundance of phenylacetylglutamine], in Serum (PMID 37888683)
- the compound affects the reaction [[Arsenic affects amino acid metabolic process] which results in increased abundance of phenylacetylglycine], in Serum (PMID 37888683)
- the compound inhibits the reaction [[Arsenic affects amino acid metabolic process] which results in decreased abundance of N-carbamoyl-beta-alanine], in Serum (PMID 37888683)
- the compound inhibits the reaction [[Arsenic affects amino acid metabolic process] which results in increased abundance of glycocyamine], in Serum (PMID 37888683)
- the compound inhibits the reaction [[Arsenic affects amino acid metabolic process] which results in increased abundance of N-acetylalanine analog], in Serum (PMID 37888683)
- the compound inhibits the reaction [[Arsenic affects amino acid metabolic process] which results in increased abundance of N-acetyltyrosine], in Serum (PMID 37888683)
- the compound inhibits the reaction [[Arsenic affects amino acid metabolic process] which results in increased abundance of Pantothenic Acid], in Serum (PMID 37888683)
- the compound inhibits the reaction [[Arsenic affects amino acid metabolic process] which results in increased abundance of Tyrosine], in Serum (PMID 37888683)
- the compound inhibits the reaction [[Oleanolic Acid affects bile acid metabolic process] which results in increased abundance of Bile Acids and Salts], in Serum (PMID 37028458)
- the compound inhibits the reaction [[Arsenic affects carbohydrate metabolic process] which results in decreased abundance of glucose-1-phosphate], in Serum (PMID 37888683)
- the compound affects the reaction [[Arsenic affects carboxylic acid metabolic process] which results in increased abundance of hippuric acid], in Serum (PMID 37888683)
- the compound inhibits the reaction [[Arsenic affects carboxylic acid metabolic process] which results in increased abundance of 3-(indol-3-yl)propionic acid], in Serum (PMID 37888683)
- the compound inhibits the reaction [[[NR1H4 protein co-treated with Dietary Fats] results in increased susceptibility to caffeic acid phenethyl ester] which results in decreased gluconeogenesis], in Liver (PMID 28223344)
- the compound affects the reaction [[Arsenic affects heterocycle metabolic process] which results in increased abundance of 2,8-dihydroxyquinoline], in Serum (PMID 37888683)
- the compound inhibits the reaction [[Arsenic affects histamine metabolic process] which results in increased abundance of N-acetylhistamine], in Serum (PMID 37888683)
- the compound affects the reaction [[Arsenic affects indole metabolic process] which results in increased abundance of 3-methyloxindole], in Serum (PMID 37888683)
- the compound inhibits the reaction [[Arsenic affects indole metabolic process] which results in increased abundance of 2-oxindole-3-acetic acid], in Serum (PMID 37888683)
- the compound inhibits the reaction [Oleanolic Acid results in increased L-aspartate:2-oxoglutarate aminotransferase activity], in Serum (PMID 37028458)
- the compound results in increased lipid homeostasis, in Serum (PMID 23371517)
- [the compound results in increased lipid homeostasis] which results in decreased abundance of Cholesterol, in Serum (PMID 23371517)
- [the compound results in increased lipid homeostasis] which results in decreased abundance of Triglycerides, in Serum (PMID 23371517)
- the compound inhibits the reaction [Stigmasterol results in decreased male germ-line stem cell population maintenance], in Seminiferous Tubules (PMID 30245210)
- the compound results in decreased male germ-line stem cell population maintenance, in Seminiferous Tubules (PMID 30245210)
- the compound inhibits the reaction [[triptolide co-treated with TNF protein] results in increased necrotic cell death], in Hepatocytes, Cell Line (PMID 36328986)
- the compound results in increased one-carbon metabolic process, in Liver (PMID 29416063)
- [the compound results in increased one-carbon metabolic process] which results in decreased abundance of Phosphatidylcholines, in Liver (PMID 29416063)
- [the compound results in increased one-carbon metabolic process] which results in decreased abundance of S-Adenosylhomocysteine, in Liver (PMID 29416063)
- [the compound results in increased one-carbon metabolic process] which results in increased abundance of phosphatidylethanolamine, in Liver (PMID 29416063)
- [the compound results in increased one-carbon metabolic process] which results in increased abundance of S-Adenosylmethionine, in Liver (PMID 29416063)
- NR0B2 protein promotes the reaction [the compound results in increased one-carbon metabolic process], in Liver (PMID 29416063)
- NR0B2 protein promotes the reaction [[the compound results in increased one-carbon metabolic process] which results in decreased abundance of Phosphatidylcholines], in Liver (PMID 29416063)
- NR0B2 protein promotes the reaction [[the compound results in increased one-carbon metabolic process] which results in decreased abundance of S-Adenosylhomocysteine], in Liver (PMID 29416063)
- NR0B2 protein promotes the reaction [[the compound results in increased one-carbon metabolic process] which results in increased abundance of phosphatidylethanolamine], in Liver (PMID 29416063)
- NR0B2 protein promotes the reaction [[the compound results in increased one-carbon metabolic process] which results in increased abundance of S-Adenosylmethionine], in Liver (PMID 29416063)
- the compound inhibits the reaction [[Arsenic affects peptide metabolic process] which results in decreased abundance of cysteine-glutathione disulfide], in Serum (PMID 37888683)
- the compound inhibits the reaction [[Arsenic affects peptide metabolic process] which results in decreased abundance of gamma-glutamylglutamine], in Serum (PMID 37888683)
- the compound inhibits the reaction [[Arsenic affects peptide metabolic process] which results in increased abundance of alanylproline analog], in Serum (PMID 37888683)
- the compound inhibits the reaction [[Arsenic affects peptide metabolic process] which results in increased abundance of Aspartame], in Serum (PMID 37888683)
- the compound inhibits the reaction [[Arsenic affects peptide metabolic process] which results in increased abundance of leucylleucine analog], in Serum (PMID 37888683)
- the compound inhibits the reaction [Oleanolic Acid results in increased positive regulation of bile acid secretion], in Blood, Serum (PMID 39030772)
- the compound inhibits the reaction [Oleic Acid results in increased positive regulation of lipid storage], in Liver, Cell Line (PMID 23371517)
- the compound results in decreased positive regulation of lipid storage, in Liver (PMID 23371517)
- [the compound results in decreased positive regulation of lipid storage] which results in increased abundance of Fatty Acids, Nonesterified, in Liver (PMID 23371517)
- [the compound results in decreased positive regulation of lipid storage] which results in increased abundance of Triglycerides, in Liver (PMID 23371517)
- the compound inhibits the reaction [Hydrogen Peroxide results in increased positive regulation of reactive oxygen species biosynthetic process], in Hepatocytes, Cells, Cultured (PMID 25496033)
- the compound affects progesterone metabolic process, in Blood (PMID 27609522)
- [the compound affects progesterone metabolic process] which results in decreased abundance of Progesterone, in Blood (PMID 27609522)
- the compound inhibits the reaction [[caffeic acid phenethyl ester co-treated with Dietary Fats] results in decreased pyruvate dehydrogenase activity], in Liver (PMID 28223344)
- the compound affects regulation of bile acid metabolic process, in Blood (PMID 27609522)
- [the compound affects regulation of bile acid metabolic process] which results in increased abundance of Deoxycholic Acid, in Blood (PMID 27609522)
- [the compound affects regulation of bile acid metabolic process] which results in increased abundance of muricholic acid, in Blood (PMID 27609522)
- the compound results in increased response to insulin, in Serum (PMID 23371517)
- the compound inhibits the reaction [[Arsenic affects serotonin metabolic process] which results in increased abundance of N-acetylserotonin], in Serum (PMID 37888683)
- bisphenol A inhibits the reaction [the compound results in increased Sertoli cell development], in Seminiferous Tubules (PMID 30245210)
- the compound results in increased Sertoli cell development, in Seminiferous Tubules (PMID 30245210)
- Stigmasterol inhibits the reaction [the compound results in increased Sertoli cell development], in Seminiferous Tubules (PMID 30245210)
- the compound affects the reaction [[Arsenic affects steroid metabolic process] which results in increased abundance of 3-oxocholan-24-oic acid], in Serum (PMID 37888683)
- the compound inhibits the reaction [[Arsenic affects steroid metabolic process] which results in increased abundance of 7-ketolithocholic acid], in Serum (PMID 37888683)
- the compound inhibits the reaction [[Arsenic affects steroid metabolic process] which results in increased abundance of muricholic acid], in Serum (PMID 37888683)
- the compound affects triglyceride homeostasis, in Blood (PMID 27609522)
- [the compound affects triglyceride homeostasis] which results in decreased abundance of Triglycerides, in Blood (PMID 27609522)

Compound: GW 4064 (MeSH C412815)
